Automatic matches of the figure's words to Homo sapiens gene names (unchecked): CYP17A1, AKR1C4

Caption: Steroidogenic pathways to testosterone and dihydrotestosterone. Adrenal DHEA may be converted to testosterone and dihydrotestosterone via conversion through androstenedione or androstenediol as the initial step. Alternative, de novo steroidogenesis from cholesterol through the “backdoor pathway” may occur through progesterone → 17α-hydroxyprogesterone → 5α-pregnan-17α-ol-3,20-dione → 5α-pregnane-3α,17α-diol-20-one → androsterone → 5α-androstane-3α,17β-diol → dihydrotestosterone.
Paper: “Getting from here to there” - Mechanisms and Limitations to the Activation of the Androgen Receptor in Castration-Resistant Prostate Cancer. Nima Sharifi, et al. J Investig Med. ;58(8):938-944. PMC5589138, F1
Pathway figure: Steroidogenic pathways to testosterone and dihydrotestosterone
